COL13A1: pathway-derived functional interactions
Reactome functional interaction network. Organism: Homo sapiens.

COL13A1 acts on [catalysis, same complex] FYN.
COL13A1 is acted on by [catalysis, same complex, shared input] PTK2, PTK2B.
COL13A1 is acted on by [catalysis] CRTAP, P3H1, PPIB.
COL13A1 is functionally linked, without direction, to [same complex, shared input] ACTB, ACTBL2, ACTG1, ACTN1, ACTN2, ACTN4, CAV1, DMBT1, FLNA, FLNB, ITGA1, ITGA10, ITGA11, ITGA2, ITGA2B, ITGA3, ITGA4, ITGA5, ITGA6, ITGA7, ITGA8, ITGA9, ITGAD, ITGAE, ITGAL, ITGAM, ITGAV, ITGAX, ITGB1, ITGB2, ITGB4, ITGB5, ITGB6, ITGB7, ITGB8, ITGBL1, SERPINH1, VCL.
COL13A1 is functionally linked, without direction, to [same complex] FN1, LAMA1, LAMA2, LAMA3, LAMA4, LAMA5, LAMB1, LAMB2, LAMB3, LAMB4, LAMC1, LAMC2, LAMC3, NTN4.
COL13A1 is functionally linked, without direction, to [shared input] LIMS1, PARVA, PARVB.